Imam2013 - Metabolic network in Rhodobacter sphaeroides (iRsp1140) (BioModels MODEL1304240000): Nicotinate and nicotinamide metabolism
Organism: Cereibacter sphaeroides
16 reactions and 14 genes.

reaction | equation | compartment | EC | gene rule | PMID
NUDIX hydrolase | NAD + H2O → AMP + NicotinamideD-ribonucleotide + 2 H | cytosol | - | RSP_0708 | -
5-nucleotidase | NicotinamideD-ribonucleotide + H2O → N-Ribosylnicotinamide + Orthophosphate | cytosol | - | RSP_0955 or RSP_2545 | -
purine nucleoside phosphorylase | N-Ribosylnicotinamide + Orthophosphate → Nicotinamide + alpha-D-Ribose1-phosphate + H | cytosol | - | RSP_2207 | -
nucleoside hydrolase | N-Ribosylnicotinamide + H2O ⇌ Nicotinamide + D-Ribose + H | cytosol | - | RSP_2914 | -
pyrazinamidase/nicotinamidase | Nicotinamide + H2O → Nicotinate + NH3 | cytosol | - | RSP_1368 | -
nicotinate phosphoribosyltransferase | NicotinateD-ribonucleotide + Diphosphate ⇌ Nicotinate + 5-Phospho-alpha-D-ribose1-diphosphate + H | cytosol | - | RSP_1367 | -
quinolinate phosphoribosyl transferase | NicotinateD-ribonucleotide + Diphosphate + CO2 ⇌ Pyridine-2,3-dicarboxylate + 5-Phospho-alpha-D-ribose1-diphosphate + 2 H | cytosol | - | RSP_3873 | -
nicotinic acid mononucleotide adenylyltransferase | ATP + NicotinamideD-ribonucleotide + H ⇌ Diphosphate + NAD | cytosol | - | RSP_0586 | -
NAD(P) transhydrogenase subunit alpha | NADP [cytosol] + NADH [cytosol] + 2 H [periplasm] → NADPH [cytosol] + NAD [cytosol] + 2 H [cytosol] | several | - | RSP_0240 and RSP_0239 | -
inorganic polyphosphate/ATP-NAD kinase | ATP + NAD ⇌ ADP + NADP + H | cytosol | - | RSP_0825 | -
L-aspartate oxidase | L-Aspartate + Oxygen → Iminoaspartate + H2O2 + H | cytosol | - | RSP_3147 | -
5-nucleotidase | NicotinateD-ribonucleotide + H2O → NicotinateD-ribonucleoside + Orthophosphate | cytosol | - | RSP_0955 or RSP_2545 | -
purine nucleoside phosphorylase | NicotinateD-ribonucleoside + Orthophosphate → Nicotinate + alpha-D-Ribose1-phosphate + H | cytosol | - | RSP_2207 | -
nicotinic acid mononucleotide adenylyltransferase | ATP + NicotinateD-ribonucleotide + H ⇌ Diphosphate + Deamino-NAD | cytosol | - | RSP_0586 | -
NAD synthetase | ATP + Deamino-NAD + NH3 → AMP + Diphosphate + NAD + H | cytosol | - | RSP_2333 | -
RXN0491 | Deamino-NAD + H2O → AMP + NicotinateD-ribonucleotide + 2 H | cytosol | - | RSP_0708 | -